Caption: Ingenuity Pathway Analysis showed the main canonical pathways, biofunctions, and diseases identified with significant metabolites. Metabolites playing a key role are associated to arrows indicating the relative change in patients with multiple sclerosis (MS) compared with healthy controls (blue arrow: decrease; red arrow: increase). Among the canonical pathways and cellular functions, the tryptophan degradation and the energy production were the most relevant (box and lines in green). Decrease of glucose in patients with MS leads to a decrease in the production of acetyl coenzyme A (acetyl-CoA), a fundamental precursor of the Krebs cycle and the most important pathway in energy production. To overcome the lack of glucose, the β-oxidation of fatty acids in mitochondria is induced. This leads to an increased production of ketone bodies (3-OH-butyrate, acetoacetate, acetone) in patients with MS. Ketone bodies can migrate into the bloodstream for use in peripheral tissues where they are metabolized for the production of ATP, especially 3-OH-butyrate. In particular, tryptophan and some of the intermediaries of this pathway (kynurenine, 3-OH-anthranilate) are implicated in the cell-mediated immune response (differentiation of regulatory T lymphocytes, activation of T lymphocytes). Moreover, the pathways analysis identifies correlation between tryptophan, glucose, and 3-OH-butyrate with immunologic/inflammatory disease and neurologic disease (box and lines in violet).
Paper: 1H-NMR analysis provides a metabolomic profile of patients with multiple sclerosis. Eleonora Cocco, et al. Neurol Neuroimmunol Neuroinflamm. 2016 Feb;3(1):e185. PMC4694073, F4
Pathway figure: 1H-NMR analysis provides a metabolomic profile of patients with multiple sclerosis
